PKD1 (protein kinase D1)
Homo sapiens, iPTMnet

Substrates (phosphorylation sites) (1):
- KIDINS220 (kinase D interacting substrate 220): S918 (neXtProt); PMID 10998417
